Pathway figure: Proposed crosstalk between polyamine and nitric oxid (NO) pathways and schematic presentation of ornithine decarboxylase (ODC) interaction partners
Paper: Novel Interaction of Ornithine Decarboxylase with Sepiapterin Reductase Regulates Neuroblastoma Cell Proliferation. Ingo Lange, et al. J Mol Biol. ;426(2):332-346. PMC4013099, F6

Caption: Proposed crosstalk between polyamine and nitric oxid (NO) pathways and schematic presentation of ornithine decarboxylase (ODC) interaction partners. (a) Arginine is converted to ornithine by the action of arginase in the urea cycle. The enzyme ODC converts ornithine to putrescine and is a key enzyme in the biosynthesis of higher polyamines (spermidine, spermine). The NO pathway enzyme sepiapterin reductase (SPR) converts 6-pyruvoyl tetrahydropterin to tetrahydrobiopterin (BH4), a cofactor for NO synthase (NOS) which converts arginine to citrulline. In reverse, citrulline converts to arginine via argininosuccinate (AS) (b) ODC forms a heterodimer complex with SPR which activates ODC and stimulates cell proliferation. Downregulation of SPR in neuroblastoma (NB) cells leads to significant inhibition of ODC activity and reduces cell proliferation. The biological unit for both ODC and SPR proteins is a homodimer (in graphic depicted as an oval). (c) Antizymes (OAZs) are well known to interact with ODC and bind with greater affinity to antizyme inhibitors (AZINs). In this study, a novel concept for the field of polyamines is introduced in which SPR interacts with ODC and presents another means to control ODC activity, by potentially out-competing OAZ. Based on computational docking predictions, it is also possible that SPR interacts with AZIN, but the functional consequence of this association remains to be determined. Our discovery promises new inroads for target intervention and manipulation of the polyamine pathway which, given the recent explosion of clinical trials with DFMO in chemoprevention studies, is both timely and important.
